CASC11 (Homo sapiens): relations recorded in Comparative Toxicogenomics Database

CASC11 is affected by butanal [PMID 26079696]; malathion [PMID 37047231].